BioModels BIOMD0000000737: Mouse Iron Distribution - Deficient iron diet (No Tracer)

Organism: Mus musculus
Publication: PMID 20704761, PMID 28521769
Annotated as: GO:0055072

Mouse Iron Distribution Dynamics
Dynamic model of iron distribution in mice. This model includes only normal iron with the parameters that fit the data from Lopes et al. 2010 for mice fed a deficient iron diet.
This model does not include the radioiron tracer species. It is appropriate to study the properties in conditions where no tracers are used (for example for steady state analysis).

Compartments: Duodenum (size 3.84615e-05) BTO:0000365; RBC (size 0.00079) BTO:0000424; Spleen (size 6.73077e-05) BTO:0001281; Liver (size 0.0011619) BTO:0000759; Plasma (size 0.0013) BTO:0000131; RestOfBody (size 0.0196948); BoneMarrow (size 0.000214286) BTO:0000141

Species
- FeDuo [Duodenum]: initial 0.0117591; CHEBI:24875
- FeRBC [RBC]: initial 0.03798; CHEBI:24875
- FeSpleen [Spleen]: initial 0.0039424; CHEBI:24875
- FeLiver [Liver]: initial 0.00200011; CHEBI:24875
- Tf [Plasma]: initial 1.58218e-05; UniProt Q921I1 Tf
- Hepcidin [Plasma]: initial 2.30017e-08; UniProt Q9EQ21 Hamp
- Fe2Tf [Plasma]: initial 1.35248e-05; UniProt Q921I1 Tf; CHEBI:29034
- Fe1Tf [Plasma]: initial 9.35335e-06; CHEBI:29034; UniProt Q921I1 Tf
- NTBI [Plasma]: initial 3.33112e-08; CHEBI:24875
- FeRest [RestOfBody]: initial 0.000286842; CHEBI:24875
- FeOutside [RestOfBody]: initial 0; fixed; CHEBI:24875
- FeBM [BoneMarrow]: initial 0.00303784; CHEBI:24875

Reactions
1. Diet: (nothing) => FeDuo [Duodenum]
   rate = Duodenum * Constant_flux__irreversible(vDiet)
   NCIT:C15222
2. HepcidinSynthesis: (nothing) => Hepcidin [Plasma]
   rate = Plasma * Constant_flux__irreversible(v)
   with v = 8.54927e-09
   NCIT:C61408
3. HepcidinDecay: Hepcidin [Plasma] => (nothing)
   rate = Plasma * k1 * Hepcidin
   with k1 = 0.75616
   NCIT:C75947
4. Duo_NTBI: FeDuo [Duodenum] => NTBI [Plasma]
   modifier: Hepcidin [Plasma] (lowers the rate)
   rate = non_competitive_inhibition(VDuoNTBI, Duodenum, FeDuo, Km, Hepcidin, Ki)
   GO:0006826
5. Fe2Tf_BM: Fe2Tf [Plasma] => 2 FeBM [BoneMarrow] + Tf [Plasma]
   rate = mass_action__dif_compartments__explicit_volume___1(kInBM, Plasma, Fe2Tf)
   GO:0006826
6. RBC_Spleen: FeRBC [RBC] => FeSpleen [Spleen]
   rate = mass_action__dif_compartments__explicit_volume___1(vRBCSpleen, RBC, FeRBC)
   GO:0006826
7. Spleen_NTBI: FeSpleen [Spleen] => NTBI [Plasma]
   modifier: Hepcidin [Plasma] (lowers the rate)
   rate = non_competitive_inhibition(VSpleenNTBI, Spleen, FeSpleen, Km, Hepcidin, Ki)
8. Liver_NTBI: FeLiver [Liver] => NTBI [Plasma]
   modifier: Hepcidin [Plasma] (lowers the rate)
   rate = non_competitive_inhibition(VLiverNTBI, Liver, FeLiver, Km, Hepcidin, Ki)
9. NTBI_Fe1Tf: NTBI [Plasma] + Tf [Plasma] => Fe1Tf [Plasma]
   rate = Plasma * kNTBI_Fe1Tf * NTBI * Tf
   GO:0005488
10. DuoLoss: FeDuo [Duodenum] => FeOutside [RestOfBody]
   rate = mass_action__dif_compartments__explicit_volume___1(kDuoLoss, Duodenum, FeDuo)
   NCIT:C25559
11. Fe2Tf_Liver: Fe2Tf [Plasma] => 2 FeLiver [Liver] + Tf [Plasma]
   rate = mass_action__dif_compartments__explicit_volume___1(kInLiver, Plasma, Fe2Tf)
   GO:0006826
12. Fe2Tf_Rest: Fe2Tf [Plasma] => 2 FeRest [RestOfBody] + Tf [Plasma]
   rate = mass_action__dif_compartments__explicit_volume___1(kInRest, Plasma, Fe2Tf)
   GO:0006826
13. RestLoss: FeRest [RestOfBody] => FeOutside [RestOfBody]
   rate = RestOfBody * kRestLoss * FeRest
   NCIT:C25559
14. Fe2Tf_Duo: Fe2Tf [Plasma] => 2 FeDuo [Duodenum] + Tf [Plasma]
   rate = mass_action__dif_compartments__explicit_volume___1(kInDuo, Plasma, Fe2Tf)
   GO:0006826
15. Rest_NTBI: FeRest [RestOfBody] => NTBI [Plasma]
   modifier: Hepcidin [Plasma] (lowers the rate)
   rate = non_competitive_inhibition(VRestNTBI, RestOfBody, FeRest, Km, Hepcidin, Ki)
16. Fe1Tf_Fe2Tf: Fe1Tf [Plasma] + NTBI [Plasma] => Fe2Tf [Plasma]
   rate = Plasma * kFe1Tf_Fe2Tf * Fe1Tf * NTBI
   GO:0005488
17. Fe1Tf_Liver: Fe1Tf [Plasma] => FeLiver [Liver] + Tf [Plasma]
   rate = mass_action__dif_compartments__explicit_volume___1(kInLiver, Plasma, Fe1Tf)
   GO:0006826
18. Fe1Tf_BM: Fe1Tf [Plasma] => FeBM [BoneMarrow] + Tf [Plasma]
   rate = mass_action__dif_compartments__explicit_volume___1(kInBM, Plasma, Fe1Tf)
   GO:0006826
19. Fe1Tf_Rest: Fe1Tf [Plasma] => FeRest [RestOfBody] + Tf [Plasma]
   rate = mass_action__dif_compartments__explicit_volume___1(kInRest, Plasma, Fe1Tf)
   GO:0006826
20. Fe1Tf_Duo: Fe1Tf [Plasma] => FeDuo [Duodenum] + Tf [Plasma]
   rate = mass_action__dif_compartments__explicit_volume___1(kInDuo, Plasma, Fe1Tf)
   GO:0006826
21. BM_RBC: FeBM [BoneMarrow] => FeRBC [RBC]
   rate = mass_action__dif_compartments__explicit_volume___1(kInRBC, BoneMarrow, FeBM)
   GO:0006826
22. BM_Spleen: FeBM [BoneMarrow] => FeSpleen [Spleen]
   rate = mass_action__dif_compartments__explicit_volume___1(kBMSpleen, BoneMarrow, FeBM)
   GO:0006826

Rules and equations
- Total_Fe__particle = FeDuo * Avogadro * Duodenum + FeLiver * Avogadro * Liver + FeSpleen * Avogadro * Spleen + FeRBC * Avogadro * RBC + FeRest * Avogadro * RestOfBody + 2 * Fe2Tf * Avogadro * Plasma + Fe1Tf * Avogadro * Plasma + NTBI * Avogadro * Plasma + FeBM * Avogadro * BoneMarrow
- Total_Fe__conc = (FeDuo * Avogadro * Duodenum + FeLiver * Avogadro * Liver + FeSpleen * Avogadro * Spleen + FeRBC * Avogadro * RBC + FeRest * Avogadro * RestOfBody + 2 * Fe2Tf * Avogadro * Plasma + Fe1Tf * Avogadro * Plasma + NTBI * Avogadro * Plasma + FeBM * Avogadro * BoneMarrow) / (ModelValue_28 * (Duodenum + Liver + Plasma + RBC + RestOfBody + Spleen))
- FePlasma__particle = 2 * Fe2Tf * Avogadro * Plasma + Fe1Tf * Avogadro * Plasma + NTBI * Avogadro * Plasma
- Total_Fe__g = Total_Fe__particle * 55.845 / ModelValue_28
- Total_Tf__particle = Tf * Avogadro * Plasma + Fe1Tf * Avogadro * Plasma + Fe2Tf * Avogadro * Plasma
- Total_Tf__conc = Total_Tf__particle / (ModelValue_28 * Plasma)
- Total_Tf__mg_ml = Total_Tf__conc * 80
- FePlasma_conc = FePlasma__particle / (Plasma * ModelValue_28)
- TfSaturation = 100 * (2 * Fe2Tf * Avogadro * Plasma + Fe1Tf * Avogadro * Plasma) / (2 * (Tf * Avogadro * Plasma + Fe2Tf * Avogadro * Plasma + Fe1Tf * Avogadro * Plasma))

Functions
- Constant_flux__irreversible(v) = v
- mass_action__dif_compartments__explicit_volume___1(k, VolCompart, Substrate) = k * Substrate * VolCompart
- non_competitive_inhibition(v, volume, substrate, Km, noncompet_inhib, Ki) = v * volume * substrate / ((Km + substrate) * (1 + noncompet_inhib / Ki))

Parameters
kNTBI_Fe1Tf = 1.08432e+09; kInDuo = 0.0689984; kInLiver = 2.97791; kInRBC = 1.08448; kInRest = 6.16356; Km = 0.0159421; Ki = 1e-09; kFe1Tf_Fe2Tf = 1.08432e+09; VDuoNTBI = 0.200242; VLiverNTBI = 0.0261148; VSpleenNTBI = 1.3422; VRestNTBI = 0.0109451
kDuoLoss = 0.0270113; vRBCSpleen = 0.0235286; kRestLoss = 0.0235332; kInBM = 15.7691; kBMSpleen = 0.061903; vDiet = 0; quantity_to_number_factor (quantity to number factor) = 6.02214e+23; Avogadro = 6.02214e+23; ModelValue_28 (Initial for Avogadro) = 6.02214e+23

Initial assignments
- ModelValue_28 = Avogadro